A KEGG ortholog group

Pathways:
ABC transporters (map02010)

Functional classification:
KEGG Orthology (KO) > Brite Hierarchies > Protein families: signaling and cellular processes > Transporters
Transporters > ABC transporters, prokaryotic type > Phosphate and amino acid transporters > Hydroxyproline transporter

This ortholog is hydroxyproline transporter system substrate-binding protein.
KEGG ortholog K23061
Symbol: lhpP

Genes in model organisms:
Pseudomonas aeruginosa PAO1: PA1260

Cross-references:
COG: COG0834
TC: 3.A.1.3.21

References:
Li G and Lu CD. Molecular characterization of LhpR in control of hydroxyproline catabolism and transport in Pseudomonas aeruginosa PAO1. Microbiology 162:1232-42 (2016) doi:10.1099/mic.0.000300
